MetaCyc pathway: rutin degradation (plants)

3 reactions in ModelSEED biochemistry, ordered through shared intermediates.

1. rxn22972 | rutinase | Quercetin + Rutinose => H2O + H+ + Rutin | EC 3.2.1.-
2. rxn42983 | rutin rhamnosidase | H2O + Rutin <=> beta-L-Rhamnose + glucosyl 3-quercetin | dG'0 -1.5 +/- 0.4 kcal/mol (eQuilibrator)
3. rxn40751 | quercetin 3-O-glucosidase | H2O + H+ + glucosyl 3-quercetin <=> D-Glucose + Quercetin

Classes: Flavonoid Degradation; Secondary Metabolite Degradation; Degradation/Utilization/Assimilation